Regulator: NRAS
Type: protein
Organism: Homo sapiens
Identifier: P01111
Protein name: GTPase NRas

Targets:
- NRAS up-regulates GLI1 (indirect). PMID 17845852
- NRAS up-regulates ARAF by binding. PMID 21779497
- NRAS up-regulates the activity of BRAF by binding. PMID 21779497
- NRAS up-regulates the activity of PI3K (complex) by binding. PMID 21779497
- NRAS up-regulates the activity of PIK3CA by binding. PMID 21779497
- NRAS up-regulates PIK3CB by binding. PMID 21779497
- NRAS up-regulates PIK3CG by binding. PMID 21779497
- NRAS up-regulates RAF1 by relocalization. PMID 21779497